Organism: Homo sapiens
Source: CollecTRI2
Regulator class: DNA-binding transcription factor
Content: signed links from curated resources and from text mining of abstracts (ExTRI2); counts in brackets are statements of an increase or a decrease

Activated targets (3):
- CCNE1 (cyclin E1): ExTRI2; PMID 28418919
- CCND1 (cyclin D1): ExTRI2; PMID 28418919
- SNAI1 (snail family transcriptional repressor 1): ExTRI2; PMID 28418919

Repressed targets (1):
- TJP1 (tight junction protein 1): ExTRI2; PMID 28418919

Regulator: ZBED9 (SCAN domain containing 3)
